Ligand: Norgestimate
Organism: Homo sapiens

Receptors in cell-cell communication lists:
- ESR1 (Estrogen receptor): listed by MetaLinksDB; metabolite binding; score 800; metabolite activation
- PGR (Progesterone receptor): listed by MetaLinksDB; metabolite binding; score 824; metabolite activation
- TRPC3 (Short transient receptor potential channel 3): listed by MetaLinksDB; metabolite inhibition
- TRPC6 (Short transient receptor potential channel 6): listed by MetaLinksDB; metabolite inhibition